# Delcasertib (USAN/INN)
KEGG drug D10456

## Properties
  Formula: C120H199N45O34S2
  Exact mass: 2878.4668
  Mol weight: 2880.28
  Type: Peptide
  Sequence: (A chain) CYGRKKRRQR RR (B chain) CSFNSYELGS L (Disulfide bridge: A1-B1)

## Efficacy
  Cardiovascular agent, delta-Protein kinase C inhibitor

## Targets
  PRKCD

## Classification
  Target-based classification of drugs > Protein kinases > Serine/threonine kinases > AGC group > PRKCD

## Comment
  Cardiovascular indications
  Chemical structure group: DG02094

## Cross-references
  CAS: 949100-39-4
  PubChem: 172232549
